RFX5
Organism: Homo sapiens
Identifier: P48382
Protein name: DNA-binding protein RFX5

Regulation collected from pathway and interaction resources:
- CIITA (MHC class II transactivator) activates RFX5 [HINT, HPRD, KEGG, Lit-BM-17, SIGNOR, Wang; PMID 10938133, 12697811, 18437201, 9177217, 11003667, 26871568]
- Signalling regulators without a cited paper, each activates RFX5: IFNG [Wang]
- FOXP3 (Forkhead box protein P3) regulates transcription of RFX5 [HTRIdb; PMID 20554955]
- Binding partners, no direction known: ANKRA2 [ELM, HINT, LMPID; PMID 22649097, 25752541, 33961781]; HDAC2 [HPRD, SPIKE; PMID 16464847, 17145710]; RFXANK [ELM, HINT, HPRD, InnateDB, IntAct, LMPID, Lit-BM-17; PMID 22649097, 25752541, 10825209, 10938133, 19465385, 33961781, 15964851, 20211142]; RFXAP [BioGRID, HINT, HPRD, IntAct; PMID 9118943, 10938133, 26496610, 33961781, 20732328]

Intercellular roles and location: intracellular